Reaction: N-hexadecanoylsphing-4-enine (MNXM1371309) + ATP (MNXM3) = H(+) (MNXM1) + ADP (MNXM40333) + N-(hexadecanoyl)-sphing-4-enine-1-phosphate (MNXM736516)
Mass and charge balanced.

The same reaction in each source database:
- Rhea: N-hexadecanoylsphing-4-enine + ATP = N-(hexadecanoyl)-sphing-4-enine-1-phosphate + ADP + H(+)
- SABIO-RK: ATP + N-Hexadecanoyl-D-erythro-sphingosine = ADP + N-Hexadecanoylsphingosine 1-Phosphate

Names: ceramide kinase
EC numbers: 2.7.1.138 (ceramide kinase)
Source identifiers: Rhea 46340, SABIO-RK 12828
MetaNetX MNXR128490
